EC 4.6.1.17: cyclic pyranopterin monophosphate synthase

Class: Lyases (EC 4.-.-.-) > Phosphorus-oxygen lyases (EC 4.6.-.-) > Phosphorus-oxygen lyases (EC 4.6.1.-)
Reaction catalysed:
- (8S)-3',8-cyclo-7,8-dihydroguanosine 5'-triphosphate = cyclic pyranopterin phosphate + diphosphate
Rhea reactions: (8S)-3',8-cyclo-7,8-dihydroguanosine 5'-triphosphate = cyclic pyranopterin phosphate + diphosphate (RHEA:49580)
Comments:
- The enzyme catalyzes an early step in the biosynthesis of the molybdenum cofactor (MoCo).
- Formerly EC 4.1.99.18.
Cofactors recorded on its proteins: [4Fe-4S] cluster (7), Mg(2+) (1)
Pathways recorded on its proteins:
- Cofactor biosynthesis; molybdopterin biosynthesis (373)

Swiss-Prot proteins (373 in 367 organisms):
- Acidiphilium cryptum (strain JF-5): moaC (A5FXW0)
- Actinobacillus pleuropneumoniae serotype 3 (strain JL03): moaC (B0BNX3)
- Actinobacillus pleuropneumoniae serotype 5b (strain L20): moaC (A3N055)
- Actinobacillus pleuropneumoniae serotype 7 (strain AP76): moaC (B3GXC6)
- Actinobacillus succinogenes (strain ATCC 55618 / DSM 22257 / CCUG 43843 / 130Z): moaC (A6VPY1)
- Aeropyrum pernix (strain ATCC 700893 / DSM 11879 / JCM 9820 / NBRC 100138 / K1): moaC (Q9YCA4)
- Agrobacterium fabrum (strain C58 / ATCC 33970) (Agrobacterium tumefaciens (strain C58)): moaC (Q8UER6)
- Albidiferax ferrireducens (strain ATCC BAA-621 / DSM 15236 / T118) (Rhodoferax ferrireducens): moaC (Q21R65)
- Alcanivorax borkumensis (strain ATCC 700651 / DSM 11573 / NCIMB 13689 / SK2): moaC (Q0VQ23)
- Aliarcobacter butzleri (strain RM4018) (Arcobacter butzleri): moaC (A8EX06)
- Aliivibrio fischeri (strain ATCC 700601 / ES114) (Vibrio fischeri): moaC (Q5E6B0)
- Aliivibrio fischeri (strain MJ11) (Vibrio fischeri): moaC (B5FCP1)
- Aliivibrio salmonicida (strain LFI1238) (Vibrio salmonicida (strain LFI1238)): moaC (B6EGI3)
- Aquifex aeolicus (strain VF5): moaC (O66810)
- Arabidopsis thaliana (Mouse-ear cress): CNX3 (Q39056)
- Archaeoglobus fulgidus (strain ATCC 49558 / DSM 4304 / JCM 9628 / NBRC 100126 / VC-16): moaC (O28132)
- Azorhizobium caulinodans (strain ATCC 43989 / DSM 5975 / JCM 20966 / LMG 6465 / NBRC 14845 / NCIMB 13405 / ORS 571): moaC (A8I831)
- Azospirillum brasilense: moaC (P26944)
- Azotobacter vinelandii (strain DJ / ATCC BAA-1303): moaC (C1DPC3)
- Bacillus anthracis: moaC (Q81KM1)
- Bacillus anthracis (strain A0248): moaC (C3PBI3)
- Bacillus anthracis (strain CDC 684 / NRRL 3495): moaC (C3LA30)
- Bacillus cereus (strain 03BB102): moaC (C1EVZ1)
- Bacillus cereus (strain AH187): moaC (B7HSR1)
- Bacillus cereus (strain AH820): moaC (B7JSY7)
- Bacillus cereus (strain ATCC 10987 / NRS 248): moaC (Q72Z05)
- Bacillus cereus (strain ATCC 14579 / DSM 31 / CCUG 7414 / JCM 2152 / NBRC 15305 / NCIMB 9373 / NCTC 2599 / NRRL B-3711): moaC (Q816U4)
- Bacillus cereus (strain B4264): moaC (B7H782)
- Bacillus cereus (strain G9842): moaC (B7IKZ0)
- Bacillus cereus (strain Q1): moaC (B9J1C6)
- Bacillus cereus (strain ZK / E33L): moaC (Q632W7)
- Bacillus cytotoxicus (strain DSM 22905 / CIP 110041 / 391-98 / NVH 391-98): moaC (A7GTZ9)
- Bacillus licheniformis (strain ATCC 14580 / DSM 13 / JCM 2505 / CCUG 7422 / NBRC 12200 / NCIMB 9375 / NCTC 10341 / NRRL NRS-1264 / Gibson 46): moaC (Q65N05)
- Bacillus mycoides (strain KBAB4) (Bacillus weihenstephanensis): moaC (A9VL86)
- Bacillus pumilus (strain SAFR-032): moaC (A8FAF5)
- Bacillus subtilis (strain 168): moaC (O05520)
- Bacillus thuringiensis (strain Al Hakam): moaC (A0RJV9)
- Bacillus thuringiensis subsp. konkukian (strain 97-27): moaC (Q6HCF7)
- Bacillus velezensis (strain DSM 23117 / BGSC 10A6 / LMG 26770 / FZB42) (Bacillus amyloliquefaciens subsp. plantarum): moaC (A7Z200)
- Beijerinckia indica subsp. indica (strain ATCC 9039 / DSM 1715 / NCIMB 8712): moaC (B2IKL8)
- Bombyx mori (Silk moth): MOCS1 (A0A1L7NVA6)
- Bordetella avium (strain 197N): moaC (Q2KWG1)
- Bordetella bronchiseptica (strain ATCC BAA-588 / NCTC 13252 / RB50) (Alcaligenes bronchisepticus): moaC (Q7WMR0)
- Bordetella parapertussis (strain 12822 / ATCC BAA-587 / NCTC 13253): moaC (Q7WB92)
- Bordetella pertussis (strain Tohama I / ATCC BAA-589 / NCTC 13251): moaC (Q7VVF8)
- Bordetella petrii (strain ATCC BAA-461 / DSM 12804 / CCUG 43448 / CIP 107267 / Se-1111R): moaC (A9I042)
- Bos taurus (Bovine): MOCS1 (Q1JQD7)
- Bradyrhizobium diazoefficiens (strain JCM 10833 / BCRC 13528 / IAM 13628 / NBRC 14792 / USDA 110): moaC (P94328)
- Brevibacillus brevis (strain 47 / JCM 6285 / NBRC 100599): moaC (C0ZHP0)
- Brucella abortus (strain 2308): moaC (Q2YRR3)
- Brucella abortus (strain S19): moaC (B2S5Z2)
- Brucella abortus biovar 1 (strain 9-941): moaC (Q57CZ7)
- Brucella anthropi (strain ATCC 49188 / DSM 6882 / CCUG 24695 / JCM 21032 / LMG 3331 / NBRC 15819 / NCTC 12168 / Alc 37) (Ochrobactrum anthropi): moaC (A6X0K9)
- Brucella canis (strain ATCC 23365 / NCTC 10854 / RM-666): moaC (A9M5F5)
- Brucella melitensis biotype 1 (strain ATCC 23456 / CCUG 17765 / NCTC 10094 / 16M): moaC (Q8YHF9)
- Brucella melitensis biotype 2 (strain ATCC 23457): moaC (C0RJB2)
- Brucella ovis (strain ATCC 25840 / 63/290 / NCTC 10512): moaC (A5VQR6)
- Brucella suis (strain ATCC 23445 / NCTC 10510): moaC (B0CGU0)
- Brucella suis biovar 1 (strain 1330): moaC (Q8G0F3)
- Burkholderia ambifaria (strain ATCC BAA-244 / DSM 16087 / CCUG 44356 / LMG 19182 / AMMD) (Burkholderia cepacia (strain AMMD)): moaC (Q0BC82)
- Burkholderia ambifaria (strain MC40-6): moaC (B1YVX4)
- Burkholderia cenocepacia (strain ATCC BAA-245 / DSM 16553 / LMG 16656 / NCTC 13227 / J2315 / CF5610) (Burkholderia cepacia (strain J2315)): moaC (B4EBZ2)
- Burkholderia cenocepacia (strain HI2424): moaC (A0KA61)
- Burkholderia lata (strain ATCC 17760 / DSM 23089 / LMG 22485 / NCIMB 9086 / R18194 / 383): moaC (Q39DA3)
- Burkholderia multivorans (strain ATCC 17616 / 249): moaC (A9AFU0)
- Burkholderia orbicola (strain AU 1054): moaC (Q1BTX7)
- Burkholderia orbicola (strain MC0-3): moaC (B1JY03)
- Burkholderia vietnamiensis (strain G4 / LMG 22486) (Burkholderia cepacia (strain R1808)): moaC (A4JHJ1)
- Caenorhabditis elegans: moc-5 (Q20624)
- Campylobacter jejuni (strain RM1221): moaC (Q5HWL3)
- Campylobacter jejuni subsp. doylei (strain ATCC BAA-1458 / RM4099 / 269.97): moaC (A7H1U7)
- Campylobacter jejuni subsp. jejuni serotype O:2 (strain ATCC 700819 / NCTC 11168): moaC (Q9PIP3)
- Campylobacter jejuni subsp. jejuni serotype O:23/36 (strain 81-176): moaC (A1VXX6)
- Campylobacter jejuni subsp. jejuni serotype O:6 (strain 81116 / NCTC 11828): moaC (A8FK41)
- Campylobacter lari (strain RM2100 / D67 / ATCC BAA-1060): moaC (B9KEM3)
- Carboxydothermus hydrogenoformans (strain ATCC BAA-161 / DSM 6008 / Z-2901): moaC (Q3ADX7)
- Caulobacter sp. (strain K31): moaC (B0T229)
- Caulobacter vibrioides (strain ATCC 19089 / CIP 103742 / CB 15) (Caulobacter crescentus): moaC (Q9AC52)
- Caulobacter vibrioides (strain NA1000 / CB15N) (Caulobacter crescentus): moaC (B8GWX1)
- Cellvibrio japonicus (strain Ueda107) (Pseudomonas fluorescens subsp. cellulosa): moaC (B3PDN1)
- Cereibacter sphaeroides (strain ATCC 17023 / DSM 158 / JCM 6121 / CCUG 31486 / LMG 2827 / NBRC 12203 / NCIMB 8253 / ATH 2.4.1.) (Rhodobacter sphaeroides): moaC (Q9ZFA6)
- Cereibacter sphaeroides (strain ATCC 17025 / ATH 2.4.3) (Rhodobacter sphaeroides): moaC (A4WX66)
- Cereibacter sphaeroides (strain ATCC 17029 / ATH 2.4.9) (Rhodobacter sphaeroides): moaC (A3PHK6)
- Cereibacter sphaeroides (strain KD131 / KCTC 12085) (Rhodobacter sphaeroides): moaC (B9KMU9)
- Chlorobaculum tepidum (strain ATCC 49652 / DSM 12025 / NBRC 103806 / TLS) (Chlorobium tepidum): moaCB (P59014)
- Chloroflexus aggregans (strain MD-66 / DSM 9485): moaC (B8G5X1)
- Chloroflexus aurantiacus (strain ATCC 29364 / DSM 637 / Y-400-fl): moaC (B9LKK2)
- Chloroflexus aurantiacus (strain ATCC 29366 / DSM 635 / J-10-fl): moaC (A9WG82)
- Chromobacterium violaceum (strain ATCC 12472 / DSM 30191 / JCM 1249 / CCUG 213 / NBRC 12614 / NCIMB 9131 / NCTC 9757 / MK): moaC (Q7NQ07)
- Citrobacter koseri (strain ATCC BAA-895 / CDC 4225-83 / SGSC4696): moaC (A8AJ02)
- Clostridium acetobutylicum (strain ATCC 824 / DSM 792 / JCM 1419 / IAM 19013 / LMG 5710 / NBRC 13948 / NRRL B-527 / VKM B-1787 / 2291 / W): moaC (Q97HL9)
- Clostridium botulinum (strain Alaska E43 / Type E3): moaC (B2V3T7)
- Clostridium botulinum (strain Eklund 17B / Type B): moaC (B2THM0)
- Clostridium perfringens (strain 13 / Type A): moaC (Q8XIN2)
- Clostridium perfringens (strain ATCC 13124 / DSM 756 / JCM 1290 / NCIMB 6125 / NCTC 8237 / Type A): moaC (Q0TNM7)
- Clostridium perfringens (strain SM101 / Type A): moaC (Q0SR96)
- Corynebacterium efficiens (strain DSM 44549 / YS-314 / AJ 12310 / JCM 11189 / NBRC 100395): moaC (Q8FU35)
- Corynebacterium glutamicum (strain ATCC 13032 / DSM 20300 / JCM 1318 / BCRC 11384 / CCUG 27702 / LMG 3730 / NBRC 12168 / NCIMB 10025 / NRRL B-2784 / 534): moaC (Q8NTU1)
- Corynebacterium glutamicum (strain R): moaC (A4QAK7)
- Cronobacter sakazakii (strain ATCC BAA-894) (Enterobacter sakazakii): moaC (A7MJ08)
- Cupriavidus metallidurans (strain ATCC 43123 / DSM 2839 / NBRC 102507 / CH34) (Ralstonia metallidurans): moaC (Q1LR54)
- Cupriavidus necator (strain ATCC 17699 / DSM 428 / KCTC 22496 / NCIMB 10442 / H16 / Stanier 337) (Ralstonia eutropha): moaC (Q0KE68)
- Cupriavidus pinatubonensis (strain JMP 134 / LMG 1197) (Cupriavidus necator (strain JMP 134)): moaC (Q475L1)
- Cupriavidus taiwanensis (strain DSM 17343 / BCRC 17206 / CCUG 44338 / CIP 107171 / LMG 19424 / R1) (Ralstonia taiwanensis (strain LMG 19424)): moaC (B2AHC7)
- Deinococcus geothermalis (strain DSM 11300 / CIP 105573 / AG-3a): moaC (Q1J1J3)
- Deinococcus radiodurans (strain ATCC 13939 / DSM 20539 / JCM 16871 / CCUG 27074 / LMG 4051 / NBRC 15346 / NCIMB 9279 / VKM B-1422 / R1): moaC (Q9RRC1)
- Delftia acidovorans (strain DSM 14801 / SPH-1): moaC (A9BQ97)
- Desulfatibacillum aliphaticivorans: moaC (B8FMV2)
- Desulfitobacterium hafniense (strain DSM 10664 / DCB-2): moaC (B8FNT2)
- Desulforamulus reducens (strain ATCC BAA-1160 / DSM 100696 / MI-1) (Desulfotomaculum reducens): moaC (A4J6S4)
- Desulforapulum autotrophicum (strain ATCC 43914 / DSM 3382 / VKM B-1955 / HRM2) (Desulfobacterium autotrophicum): moaC (C0QKG6)
- Desulfovibrio desulfuricans (strain ATCC 27774 / DSM 6949 / MB): moaC (B8J4F3)
- Dictyostelium discoideum (Social amoeba): mocs1 (Q54NM6)
- Dinoroseobacter shibae (strain DSM 16493 / NCIMB 14021 / DFL 12): moaC (A8LMJ8)
- Drosophila melanogaster (Fruit fly): Mocs1 (Q8IQF1)
- Ectopseudomonas mendocina (strain ymp) (Pseudomonas mendocina): moaC (A4XR36)
- Edwardsiella ictaluri (strain 93-146): moaC (C5B7H1)
- Enterobacter sp. (strain 638): moaC (A4W8C6)
- Erwinia tasmaniensis (strain DSM 17950 / CFBP 7177 / CIP 109463 / NCPPB 4357 / Et1/99): moaC (B2VBW5)
- Erythrobacter litoralis (strain HTCC2594): moaC (Q2NA95)
- Escherichia coli (strain 55989 / EAEC): moaC (B7LC65)
- Escherichia coli (strain ATCC 8739 / DSM 1576 / NBRC 3972 / NCIMB 8545 / WDCM 00012 / Crooks): moaC (B1IXI5)
- Escherichia coli (strain K12 / DH10B): moaC (B1X7B3)
- Escherichia coli (strain K12 / MC4100 / BW2952): moaC (C4ZXV5)
- Escherichia coli (strain K12): moaC (P0A738)
- Escherichia coli (strain SE11): moaC (B6I7T8)
- Escherichia coli (strain SMS-3-5 / SECEC): moaC (B1LM74)
- Escherichia coli (strain UTI89 / UPEC): moaC (Q1REE5)
- Escherichia coli O127:H6 (strain E2348/69 / EPEC): moaC (B7ULY0)
- Escherichia coli O139:H28 (strain E24377A / ETEC): moaC (A7ZJJ2)
- Escherichia coli O157:H7: moaC (P0A740)
- Escherichia coli O157:H7 (strain EC4115 / EHEC): moaC (B5YRM2)
- Escherichia coli O17:K52:H18 (strain UMN026 / ExPEC): moaC (B7NA83)
- Escherichia coli O1:K1 / APEC: moaC (A1A925)
- Escherichia coli O45:K1 (strain S88 / ExPEC): moaC (B7MGP1)
- Escherichia coli O6:H1 (strain CFT073 / ATCC 700928 / UPEC): moaC (P0A739)
- Escherichia coli O6:K15:H31 (strain 536 / UPEC): moaC (Q0TJR5)
- Escherichia coli O7:K1 (strain IAI39 / ExPEC): moaC (B7NNL3)
- Escherichia coli O8 (strain IAI1): moaC (B7M755)
- Escherichia coli O81 (strain ED1a): moaC (B7MQN7)
- Escherichia coli O9:H4 (strain HS): moaC (A7ZY39)
- Escherichia fergusonii (strain ATCC 35469 / DSM 13698 / CCUG 18766 / IAM 14443 / JCM 21226 / LMG 7866 / NBRC 102419 / NCTC 12128 / CDC 0568-73): moaC (B7LJX9)
- Geobacillus kaustophilus (strain HTA426): moaC (Q5L3F4)
- Geobacillus sp. (strain WCH70): moaC (C5D4E6)
- Geobacillus thermodenitrificans (strain NG80-2): moaC (A4IJU6)
- Geobacter metallireducens (strain ATCC 53774 / DSM 7210 / GS-15): moaC (Q39WU7)
- Geobacter sulfurreducens (strain ATCC 51573 / DSM 12127 / PCA): moaC (Q749N8)
- Geotalea uraniireducens (strain Rf4) (Geobacter uraniireducens): moaC (A5G7C7)
- Glaesserella parasuis serovar 5 (strain SH0165) (Haemophilus parasuis): moaC (B8F454)
- Haemophilus ducreyi (strain 35000HP / ATCC 700724): moaC (Q7VLN2)
- Haemophilus influenzae (strain 86-028NP): moaC (Q4QJS0)
- Haemophilus influenzae (strain ATCC 51907 / DSM 11121 / KW20 / Rd): moaC (P45310)
- Haemophilus influenzae (strain PittEE): moaC (A5UBK5)
- Haemophilus influenzae (strain PittGG): moaC (A5UFB3)
- Halalkalibacterium halodurans (strain ATCC BAA-125 / DSM 18197 / FERM 7344 / JCM 9153 / C-125) (Bacillus halodurans): moaC (Q9K8I3)
- Halobacterium salinarum (strain ATCC 29341 / DSM 671 / R1): moaC (B0R591)
- Halobacterium salinarum (strain ATCC 700922 / JCM 11081 / NRC-1) (Halobacterium halobium): moaC (Q9HQ89)
- Helicobacter hepaticus (strain ATCC 51449 / 3B1): moaC (Q7VK40)
- Helicobacter pylori (strain ATCC 700392 / 26695) (Campylobacter pylori): moaC (Q48260)
- Helicobacter pylori (strain DSM 105292 / G27): moaC (B5Z7G0)
- Helicobacter pylori (strain HPAG1): moaC (Q1CT72)
- Helicobacter pylori (strain J99 / ATCC 700824) (Campylobacter pylori J99): moaC (Q9ZL46)
- Helicobacter pylori (strain P12): moaC (B6JM29)
- Helicobacter pylori (strain Shi470): moaC (B2UT33)
- Heliobacterium modesticaldum (strain ATCC 51547 / Ice1): moaC (B0TI15)
- Herpetosiphon aurantiacus (strain ATCC 23779 / DSM 785 / 114-95): moaC (A9B327)
- Histophilus somni (strain 129Pt) (Haemophilus somnus): moaC (Q0I4B6)
- Histophilus somni (strain 2336) (Haemophilus somnus): moaC (B0UUN5)
- Homo sapiens (Human): MOCS1 (Q9NZB8)
- Jannaschia sp. (strain CCS1): moaC (Q28R69)
- Klebsiella pneumoniae subsp. pneumoniae (strain ATCC 700721 / MGH 78578): moaC (A6T6M7)
- Klebsiella variicola (strain 342) (Klebsiella pneumoniae): moaC (B5XYW4)
- Lactiplantibacillus plantarum (strain ATCC BAA-793 / NCIMB 8826 / WCFS1) (Lactobacillus plantarum): moaC (Q88WW9)
- Limosilactobacillus fermentum (strain NBRC 3956 / LMG 18251) (Lactobacillus fermentum): moaC (B2GCM0)
- Listeria innocua serovar 6a (strain ATCC BAA-680 / CLIP 11262): moaC (Q92CY3)
- Listeria monocytogenes serotype 4a (strain HCC23): moaC (B8DCG2)
- Listeria monocytogenes serotype 4b (strain CLIP80459): moaC (C1L1W7)
- Listeria monocytogenes serotype 4b (strain F2365): moaC (Q721C0)
- Listeria monocytogenes serovar 1/2a (strain ATCC BAA-679 / EGD-e): moaC (Q8Y871)
- Listeria welshimeri serovar 6b (strain ATCC 35897 / DSM 20650 / CCUG 15529 / CIP 8149 / NCTC 11857 / SLCC 5334 / V8): moaC (A0AHF9)
- Lysinibacillus sphaericus (strain C3-41): moaC (B1HQT3)
- Macrococcoides caseolyticum (strain JCSC5402) (Macrococcus caseolyticus): moaC (B9E9E3)
- Magnetococcus marinus (strain ATCC BAA-1437 / JCM 17883 / MC-1): moaC (A0L7R3)
- Mannheimia succiniciproducens (strain KCTC 0769BP / MBEL55E): moaC (Q65TT1)
- Mesorhizobium japonicum (strain LMG 29417 / CECT 9101 / MAFF 303099) (Mesorhizobium loti (strain MAFF 303099)): moaC (Q98ME2)
- Methanocaldococcus jannaschii (strain ATCC 43067 / DSM 2661 / JAL-1 / JCM 10045 / NBRC 100440) (Methanococcus jannaschii): moaC (Q58535)
- Methanococcoides burtonii (strain DSM 6242 / NBRC 107633 / OCM 468 / ACE-M): moaC (Q12UW5)
- Methanocorpusculum labreanum (strain ATCC 43576 / DSM 4855 / Z): moaC (A2ST56)
- Methanopyrus kandleri (strain AV19 / DSM 6324 / JCM 9639 / NBRC 100938): moaC (Q8TXV5)
- Methanoregula boonei (strain DSM 21154 / JCM 14090 / 6A8): moaC (A7I9D1)
- Methanosarcina acetivorans (strain ATCC 35395 / DSM 2834 / JCM 12185 / C2A): moaC (Q8TRK7)
- Methanosarcina mazei (strain ATCC BAA-159 / DSM 3647 / Goe1 / Go1 / JCM 11833 / OCM 88) (Methanosarcina frisia): moaC (Q8PUX2)
- Methanosphaerula palustris (strain ATCC BAA-1556 / DSM 19958 / E1-9c): moaC (B8GEZ7)
- Methanospirillum hungatei JF-1 (strain ATCC 27890 / DSM 864 / NBRC 100397 / JF-1): moaC (Q2FT56)
- Methylobacillus flagellatus (strain ATCC 51484 / DSM 6875 / VKM B-1610 / KT): moaC (Q1H4W7)
- Methylobacterium nodulans (strain LMG 21967 / CNCM I-2342 / ORS 2060): moaC (B8IPA1)
- Methylobacterium sp. (strain 4-46): moaC (B0U7Z3)
- Methylococcus capsulatus (strain ATCC 33009 / NCIMB 11132 / Bath): moaC (Q603S0)
- Mus musculus (Mouse): Mocs1 (Q5RKZ7)
- Mycobacterium bovis (strain ATCC BAA-935 / AF2122/97): moaC1 (P0A5K5), moaC2 (P0A5K7), moaC3 (P65393)
- Mycobacterium tuberculosis (strain ATCC 25618 / H37Rv): moaC1 (P9WJR9), moaC2 (P9WJR7), moaC3 (P9WJR5)
- Mycobacterium tuberculosis (strain CDC 1551 / Oshkosh): moaC1 (P9WJR8), moaC2 (P9WJR6), moaC3 (P9WJR4)
- Natranaerobius thermophilus (strain ATCC BAA-1301 / DSM 18059 / JW/NM-WN-LF): moaC (B2A685)
- Natronomonas pharaonis (strain ATCC 35678 / DSM 2160 / CIP 103997 / JCM 8858 / NBRC 14720 / NCIMB 2260 / Gabara) (Halobacterium pharaonis): moaC (Q3IPI7)
- Nitratidesulfovibrio vulgaris (strain ATCC 29579 / DSM 644 / CCUG 34227 / NCIMB 8303 / VKM B-1760 / Hildenborough) (Desulfovibrio vulgaris): moaC (Q72FC5)
- Nocardioides sp. (strain ATCC BAA-499 / JS614): moaC (A1SET2)
- Nostoc sp. (strain PCC 7120 / SAG 25.82 / UTEX 2576): moaC (Q8YRR1)
- Novosphingobium aromaticivorans (strain ATCC 700278 / DSM 12444 / CCUG 56034 / CIP 105152 / NBRC 16084 / F199): moaC (Q2G6Q7)
- Ogataea parapolymorpha (strain ATCC 26012 / BCRC 20466 / JCM 22074 / NRRL Y-7560 / DL-1) (Yeast) (Hansenula polymorpha): CNX2 (W1Q703)
- Oleidesulfovibrio alaskensis (strain ATCC BAA-1058 / DSM 17464 / G20) (Desulfovibrio alaskensis): moaC (Q316U6)
- Paenarthrobacter nicotinovorans (Arthrobacter nicotinovorans): moaC (O31227)
- Paraburkholderia phymatum (strain DSM 17167 / CIP 108236 / LMG 21445 / STM815) (Burkholderia phymatum): moaC (B2JDC4)
- Paraburkholderia phytofirmans (strain DSM 17436 / LMG 22146 / PsJN) (Burkholderia phytofirmans): moaC (B2SYE3)
- Paraburkholderia xenovorans (strain LB400): moaC (Q13UI4)
- Parvibaculum lavamentivorans (strain DS-1 / DSM 13023 / NCIMB 13966): moaC (A7HXZ9)
- Pasteurella multocida (strain Pm70): moaC (Q9CN22)
- Pelobacter propionicus (strain DSM 2379 / NBRC 103807 / OttBd1): moaC (A1ALE8)
- Pelotomaculum thermopropionicum (strain DSM 13744 / JCM 10971 / SI): moaC (A5CZ07)
- Peptoclostridium acidaminophilum (Eubacterium acidaminophilum): moaC (Q93KD0)
- Photobacterium profundum (strain SS9): moaC (Q6LT40)
- Photorhabdus laumondii subsp. laumondii (strain DSM 15139 / CIP 105565 / TT01) (Photorhabdus luminescens subsp. laumondii): moaC (Q7N6P5)
- Polynucleobacter asymbioticus (strain DSM 18221 / CIP 109841 / QLW-P1DMWA-1) (Polynucleobacter necessarius subsp. asymbioticus): moaC (A4SZX3)
- Proteus mirabilis (strain HI4320): moaC (B4ESV1)
- Pseudomonas aeruginosa (strain ATCC 15692 / DSM 22644 / CIP 104116 / JCM 14847 / LMG 12228 / 1C / PRS 101 / PAO1): moaC (Q9HX95)
- Pseudomonas aeruginosa (strain LESB58): moaC (B7VBJ0)
- Pseudomonas aeruginosa (strain UCBPP-PA14): moaC (Q02S84)
- Pseudomonas entomophila (strain DSM 28517 / CCUG 61470 / CECT 7985 / L48): moaC (Q1I574)
- Pseudomonas fluorescens (strain SBW25): moaC (C3KEA5)
- Pseudomonas paraeruginosa (strain DSM 24068 / PA7) (Pseudomonas aeruginosa (strain PA7)): moaC (A6V0J0)
- Pseudomonas putida (strain ATCC 47054 / DSM 6125 / CFBP 8728 / NCIMB 11950 / KT2440): moaC (Q88NC0)
- Pseudomonas putida (strain GB-1): moaC (B0KGP8)
- Pseudomonas putida (strain W619): moaC (B1J176)
- Pseudomonas savastanoi pv. phaseolicola (strain 1448A / Race 6) (Pseudomonas syringae pv. phaseolicola (strain 1448A / Race 6)): moaC (Q48MI2)
- Pseudomonas syringae pv. syringae (strain B728a): moaC (Q4ZXJ9)
- Pseudomonas syringae pv. tomato (strain ATCC BAA-871 / DC3000): moaC (Q887P4)
- Psychromonas ingrahamii (strain DSM 17664 / CCUG 51855 / 37): moaC (A1SWP5)
- Pyrobaculum aerophilum (strain ATCC 51768 / DSM 7523 / JCM 9630 / CIP 104966 / NBRC 100827 / IM2): moaC (Q8ZYF8)
- Pyrococcus abyssi (strain GE5 / Orsay): moaC (Q9V1Q7)
- Pyrococcus furiosus (strain ATCC 43587 / DSM 3638 / JCM 8422 / Vc1): moaC (Q8TZX1)
- Pyrococcus horikoshii (strain ATCC 700860 / DSM 12428 / JCM 9974 / NBRC 100139 / OT-3): moaC (O59475)
- Ralstonia nicotianae (strain ATCC BAA-1114 / GMI1000) (Ralstonia solanacearum): moaC (Q8Y1X7)
- Ralstonia pickettii (strain 12J): moaC (B2UGE9)
- Rhizobium meliloti (strain 1021) (Ensifer meliloti) (Sinorhizobium meliloti): moaC (Q92PR8)
- Rhodobacter capsulatus (Rhodopseudomonas capsulata): moaC (Q9X5W6)
- Rhodopirellula baltica (strain DSM 10527 / NCIMB 13988 / SH1): moaC (Q7UP45)
- Rhodospirillum centenum (strain ATCC 51521 / SW): moaC (B6IQ15)
- Rhodospirillum rubrum (strain ATCC 11170 / ATH 1.1.1 / DSM 467 / LMG 4362 / NCIMB 8255 / S1): moaC (Q2RQI5)
- Roseiflexus castenholzii (strain DSM 13941 / HLO8): moaC (A7NQR0)
- Roseiflexus sp. (strain RS-1): moaC (A5UQR2)
- Ruthia magnifica subsp. Calyptogena magnifica: moaC (A1AWX5)
- Saccharolobus solfataricus (strain ATCC 35092 / DSM 1617 / JCM 11322 / P2) (Sulfolobus solfataricus): moaC (Q9UXF7)
- Saccharophagus degradans (strain 2-40 / ATCC 43961 / DSM 17024): moaC (Q21HG1)
- Salinibacter ruber (strain DSM 13855 / M31): moaC (Q2S3D8)
- Salmonella agona (strain SL483): moaC (B5F081)
- Salmonella arizonae (strain ATCC BAA-731 / CDC346-86 / RSK2980): moaC (A9MIU5)
- Salmonella choleraesuis (strain SC-B67): moaC (Q57RF3)
- Salmonella dublin (strain CT_02021853): moaC (B5FP70)
- Salmonella enteritidis PT4 (strain P125109): moaC (B5QX75)
- Salmonella gallinarum (strain 287/91 / NCTC 13346): moaC (B5R771)
- Salmonella heidelberg (strain SL476): moaC (B4TC57)
- Salmonella newport (strain SL254): moaC (B4SZK6)
- Salmonella paratyphi A (strain AKU_12601): moaC (B5BC22)
- Salmonella paratyphi A (strain ATCC 9150 / SARB42): moaC (Q5PG39)
- Salmonella paratyphi B (strain ATCC BAA-1250 / SPB7): moaC (A9MTH5)
- Salmonella paratyphi C (strain RKS4594): moaC (C0PWZ2)
- Salmonella schwarzengrund (strain CVM19633): moaC (B4TQU8)
- Salmonella typhi: moaC (Q8Z887)
- Salmonella typhimurium (strain LT2 / SGSC1412 / ATCC 700720): moaC (Q8ZQQ1)
- Serratia proteamaculans (strain 568): moaC (A8GBD6)
- Shewanella baltica (strain OS155 / ATCC BAA-1091): moaC (A3CZA5)
- Shewanella baltica (strain OS185): moaC (A6WI10)
- Shewanella baltica (strain OS195): moaC (A9KX72)
- Shewanella baltica (strain OS223): moaC (B8E478)
- Shewanella frigidimarina (strain NCIMB 400): moaC (Q089W9)
- Shewanella halifaxensis (strain HAW-EB4): moaC (B0TMA7)
- Shewanella loihica (strain ATCC BAA-1088 / PV-4): moaC (A3Q913)
- Shewanella oneidensis (strain ATCC 700550 / JCM 31522 / CIP 106686 / LMG 19005 / NCIMB 14063 / MR-1): moaC (Q8E942)
- Shewanella piezotolerans (strain WP3 / JCM 13877): moaC (B8CVE5)
- Shewanella putrefaciens (strain CN-32 / ATCC BAA-453): moaC (A4Y2D9)
- Shewanella sediminis (strain HAW-EB3): moaC (A8G1M9)
- Shewanella sp. (strain ANA-3): moaC (A0KRU9)
- Shewanella sp. (strain MR-4): moaC (Q0HNL3)
- Shewanella sp. (strain MR-7): moaC (Q0HQ78)
- Shewanella sp. (strain W3-18-1): moaC (A1REK0)
- Shewanella woodyi (strain ATCC 51908 / MS32): moaC (B1KP09)
- Shigella boydii serotype 18 (strain CDC 3083-94 / BS512): moaC (B2TVE7)
- Shigella boydii serotype 4 (strain Sb227): moaC (Q324A9)
- Shigella dysenteriae serotype 1 (strain Sd197): moaC (Q32I52)
- Shigella flexneri: moaC (P0A741)
- Shigella flexneri serotype 5b (strain 8401): moaC (Q0T6H7)
- Shigella sonnei (strain Ss046): moaC (Q3Z401)
- Shouchella clausii (strain KSM-K16) (Alkalihalobacillus clausii): moaC (Q5WJM5)
- Sinorhizobium fredii (strain NBRC 101917 / NGR234): moaC (C3MCF1)
- Sinorhizobium medicae (strain WSM419) (Ensifer medicae): moaC (A6U9C6)
- Sodalis glossinidius (strain morsitans): moaC (Q2NUJ1)
- Solidesulfovibrio magneticus (strain ATCC 700980 / DSM 13731 / RS-1) (Desulfovibrio magneticus): moaC (C4XRE5)
- Staphylococcus aureus (strain COL): moaC (Q5HDT3)
- Staphylococcus aureus (strain JH1): moaC (A6U3Z8)
- Staphylococcus aureus (strain JH9): moaC (A5IV56)
- Staphylococcus aureus (strain MRSA252): moaC (Q6GEG0)
- Staphylococcus aureus (strain MSSA476): moaC (Q6G748)
- Staphylococcus aureus (strain MW2): moaC (Q8NVA0)
- Staphylococcus aureus (strain Mu3 / ATCC 700698): moaC (A7X5J9)
- Staphylococcus aureus (strain Mu50 / ATCC 700699): moaC (P65394)
- Staphylococcus aureus (strain N315): moaC (P65395)
- Staphylococcus aureus (strain NCTC 8325 / PS 47): moaC (Q2FVX9)
- Staphylococcus aureus (strain Newman): moaC (A6QJB4)
- Staphylococcus aureus (strain USA300 / TCH1516): moaC (A8Z372)
- Staphylococcus aureus (strain USA300): moaC (Q2FEL8)
- Staphylococcus aureus (strain bovine RF122 / ET3-1): moaC (Q2YYS2)
- Staphylococcus carnosus (strain TM300): moaC (Q9ZIN2)
- Staphylococcus epidermidis (strain ATCC 12228 / FDA PCI 1200): moaC (Q8CNE0)
- Staphylococcus epidermidis (strain ATCC 35984 / DSM 28319 / BCRC 17069 / CCUG 31568 / BM 3577 / RP62A): moaC (Q5HLX5)
- Staphylococcus haemolyticus (strain JCSC1435): moaC (Q4L8D8)
- Staphylococcus saprophyticus subsp. saprophyticus (strain ATCC 15305 / DSM 20229 / NCIMB 8711 / NCTC 7292 / S-41): moaC (Q49ZJ2)
- Streptomyces avermitilis (strain ATCC 31267 / DSM 46492 / JCM 5070 / NBRC 14893 / NCIMB 12804 / NRRL 8165 / MA-4680): moaC (Q82H75)
- Streptomyces coelicolor (strain ATCC BAA-471 / A3(2) / M145): moaC (Q9RKA8)
- Streptomyces griseus subsp. griseus (strain JCM 4626 / CBS 651.72 / NBRC 13350 / KCC S-0626 / ISP 5235): moaC (B1VTN7)
- Stutzerimonas stutzeri (strain A1501) (Pseudomonas stutzeri): moaC (A4VIR7)
- Sulfolobus acidocaldarius (strain ATCC 33909 / DSM 639 / JCM 8929 / NBRC 15157 / NCIMB 11770): moaC (Q4JAB2)
- Sulfurimonas denitrificans (strain ATCC 33889 / DSM 1251) (Thiomicrospira denitrificans (strain ATCC 33889 / DSM 1251)): moaC (Q30NY7)
- Sulfurisphaera tokodaii (strain DSM 16993 / JCM 10545 / NBRC 100140 / 7) (Sulfolobus tokodaii): moaC (Q975D5)
- Sulfurovum sp. (strain NBC37-1): moaC (A6Q6C1)
- Synechococcus elongatus (strain ATCC 33912 / PCC 7942 / FACHB-805) (Anacystis nidulans R2): moaCB (Q56208)
- Synechococcus sp. (strain CC9902): moaC (Q3AVP2)
- Synechocystis sp. (strain ATCC 27184 / PCC 6803 / Kazusa): moaC/mobA (Q55370)
- Syntrophobacter fumaroxidans (strain DSM 10017 / MPOB): moaC (A0LLI8)
- Syntrophomonas wolfei subsp. wolfei (strain DSM 2245B / Goettingen): moaC (Q0AVU7)
- Thermoanaerobacter pseudethanolicus (strain ATCC 33223 / 39E) (Clostridium thermohydrosulfuricum): moaC (B0K8Q5)
- Thermoanaerobacter sp. (strain X514): moaC (B0K0F7)
- Thermococcus kodakarensis (strain ATCC BAA-918 / JCM 12380 / KOD1) (Pyrococcus kodakaraensis (strain KOD1)): moaC (Q5JCX1)
- Thermococcus onnurineus (strain NA1): moaC (B6YVC3)
- Thermomicrobium roseum (strain ATCC 27502 / DSM 5159 / P-2): moaC (B9L0K8)
- Thermoplasma acidophilum (strain ATCC 25905 / DSM 1728 / JCM 9062 / NBRC 15155 / AMRC-C165): moaC (Q9HKV1)
- Thermoplasma volcanium (strain ATCC 51530 / DSM 4299 / JCM 9571 / NBRC 15438 / GSS1): moaC (Q977Y1)
- Thioalkalivibrio sulfidiphilus (strain HL-EbGR7): moaC (B8GPA2)
- Thiobacillus denitrificans (strain ATCC 25259 / T1): moaC (Q3SL94)
- Trichlorobacter lovleyi (strain ATCC BAA-1151 / DSM 17278 / SZ) (Geobacter lovleyi): moaC (B3E5I0)
- Trichodesmium erythraeum (strain IMS101): moaC (Q111C2)
- Trichormus variabilis (strain ATCC 29413 / PCC 7937) (Anabaena variabilis): moaC (Q3M7N0)
- Variovorax paradoxus (strain S110): moaC (C5CRA3)
- Vibrio atlanticus (strain LGP32) (Vibrio splendidus (strain Mel32)): moaC (B7VLU6)
- Vibrio campbellii (strain ATCC BAA-1116): moaC (A7MVD3)
- Vibrio cholerae serotype O1 (strain ATCC 39315 / El Tor Inaba N16961): moaC (Q9KT79)
- Vibrio cholerae serotype O1 (strain ATCC 39541 / Classical Ogawa 395 / O395): moaC (A5F2Q7)
- Vibrio cholerae serotype O1 (strain M66-2): moaC (C3LTS3)
- Vibrio parahaemolyticus serotype O3:K6 (strain RIMD 2210633): moaC (Q87MY2)
- Vibrio vulnificus (strain CMCP6): moaC (Q8D896)
- Vibrio vulnificus (strain YJ016): moaC (Q7MM73)
- Xanthobacter versatilis: moaC (A7INK0)
- Xanthomonas campestris pv. campestris (strain 8004): moaC (Q4URN2)
- Xanthomonas campestris pv. campestris (strain ATCC 33913 / DSM 3586 / NCPPB 528 / LMG 568 / P 25): moaC (Q8PBW9)
- Xanthomonas campestris pv. campestris (strain B100): moaC (B0RTD8)
- Xanthomonas citri pv. citri (strain 306): moaC (Q8PNH0)
- Xanthomonas euvesicatoria pv. vesicatoria (strain 85-10) (Xanthomonas campestris pv. vesicatoria): moaC (Q3BWM5)
- Xanthomonas oryzae pv. oryzae (strain MAFF 311018): moaC (Q2P6W1)
- Xanthomonas oryzae pv. oryzae (strain PXO99A): moaC (B2SLT7)
- Yersinia enterocolitica serotype O:8 / biotype 1B (strain NCTC 13174 / 8081): moaC (A1JSH7)
- Yersinia pestis: moaC (Q8ZGW4)
- Yersinia pestis (strain Pestoides F): moaC (A4TNP7)
- Yersinia pestis bv. Antiqua (strain Angola): moaC (A9R3D8)
- Yersinia pestis bv. Antiqua (strain Antiqua): moaC (Q1C938)
- Yersinia pestis bv. Antiqua (strain Nepal516): moaC (Q1CFR2)
- Yersinia pseudotuberculosis serotype I (strain IP32953): moaC (Q66D58)
- Yersinia pseudotuberculosis serotype IB (strain PB1/+): moaC (B2K8U0)
- Yersinia pseudotuberculosis serotype O:1b (strain IP 31758): moaC (A7FKM0)
- Yersinia pseudotuberculosis serotype O:3 (strain YPIII): moaC (B1JSR4)
